Organism: Homo sapiens

Regulation collected from pathway and interaction resources:
1. Binding partners, no direction known: GUCY1B1 [BioGRID, HINT, HPRD; PMID 11572861, 1683630, 33961781]; PRKG1 [KEGG, Wang]; SCRIB [HINT, IntAct, Lit-BM-17; PMID 24550280, 30126976]; SCRIB [HINT, IntAct, Lit-BM-17; PMID 24550280, 30126976]; SNTA1 [HINT, InnateDB; PMID 15123239, 30126976]

Intercellular roles and location: intracellular, receptor

Target: GUCY1A2
Identifier: P33402
Protein name: Guanylate cyclase soluble subunit alpha-2